Curated chemical-gene interactions, Comparative Toxicogenomics Database
Organism: Sus scrofa

The compound results in increased activity of protein:
- AHR (PMID 12970578)

The compound results in decreased activity of protein:
- CYP1A1 (PMID 12970578)

The compound results in increased expression of mRNA:
- CYP1A1 (PMID 12970578)

Interactions in context:
- [the compound co-treated with 3,4,3',4'-tetrachlorobiphenyl] results in increased activity of AHR protein (PMID 12970578)
- epigallocatechin gallate inhibits the reaction [[the compound co-treated with 3,4,3',4'-tetrachlorobiphenyl] results in increased activity of AHR protein] (PMID 12970578)
- epigallocatechin gallate inhibits the reaction [the compound results in increased activity of AHR protein] (PMID 12970578)
- the compound inhibits the reaction [3,4,3',4'-tetrachlorobiphenyl results in increased expression of CCL2 mRNA] (PMID 19265715)
- the compound inhibits the reaction [3,4,3',4'-tetrachlorobiphenyl results in increased activity of CYP1A1 protein] (PMID 12970578)
- the compound inhibits the reaction [3,4,3',4'-tetrachlorobiphenyl results in increased expression of CYP1A1 mRNA] (PMID 12970578)

Compound: alpha-naphthoflavone (MeSH C011512)
